iB21_1397: Folate Metabolism
Organism: Escherichia coli BL21(DE3)
9 reactions and 10 genes.

- Glycolaldehyde + H2O + Nicotinamide adenine dinucleotide -> Glycolate + 2 H+ + Nicotinamide adenine dinucleotide - reduced in the cytosol. Glycolaldehyde dehydrogenase (EC 1.2.1.21), encoded by aldA.
- 10-Formyltetrahydrofolate + H2O -> Formate + H+ + 5,6,7,8-Tetrahydrofolate in the cytosol. Formyltetrahydrofolate deformylase (EC 3.5.1.10), encoded by purU.
- ATP + Formate + 5,6,7,8-Tetrahydrofolate -> 10-Formyltetrahydrofolate + ADP + Phosphate in the cytosol. Formate-tetrahydrofolate ligase (EC 6.3.4.3), no gene assigned.
- H2O + 5,10-Methenyltetrahydrofolate <-> 10-Formyltetrahydrofolate + H+ in the cytosol. Methenyltetrahydrofolate cyclohydrolase (EC 3.5.4.9, 1.5.1.15), encoded by folD.
- Glycine + Nicotinamide adenine dinucleotide + 5,6,7,8-Tetrahydrofolate -> CO2 + 5,10-Methylenetetrahydrofolate + Nicotinamide adenine dinucleotide - reduced + Ammonium in the cytosol. Glycine Cleavage System (EC 1.4.4.2, 1.8.1.4, 2.1.2.10), encoded by gcvH and gcvP and gcvT and lpd.
- 5,10-Methylenetetrahydrofolate + Nicotinamide adenine dinucleotide phosphate <-> 5,10-Methenyltetrahydrofolate + Nicotinamide adenine dinucleotide phosphate - reduced in the cytosol. Methylenetetrahydrofolate dehydrogenase (NADP) (EC 1.5.1.5), encoded by folD.
- H2O + 5,10-Methenyltetrahydrofolate -> 5-Formyltetrahydrofolate + H+ in the cytosol. Tetrahydrofolate aminomethyltransferase (EC 2.1.2.10), encoded by glyA.
- 5-Formyltetrahydrofolate + H+ -> H2O + 5,10-Methenyltetrahydrofolate in the cytosol. Aminomethyltransferase (EC 2.1.2.10), encoded by ygfA.
- 2 H+ + 5,10-Methylenetetrahydrofolate + Nicotinamide adenine dinucleotide - reduced -> 5-Methyltetrahydrofolate + Nicotinamide adenine dinucleotide in the cytosol. 5,10-methylenetetrahydrofolate reductase (NADH) (EC 1.5.1.20), encoded by metF.

Genes: purU, ygfA, aldA, gcvH, gcvP, gcvT, lpd, folD, metF, glyA